5-oxo-L-proline metabolism (MetaCyc pathway)

7 reactions in ModelSEED biochemistry, ordered through shared intermediates.

1. H2O + 5-OXOPROLYL-PEPTIDE <=> 5-Oxoproline + Peptides
  pyrase, rxn18075; EC 3.4.19.3
2. 2 H2O + ATP + 5-Oxoproline <=> ADP + Phosphate + L-Glutamate + H+
  5-oxo-L-proline amidohydrolase (ATP-hydrolysing), rxn00186; EC 3.5.2.9
3. GSH <=> Cys-Gly + 5-Oxoproline
  RXNQT-4304.c, rxn28948; EC 4.3.2.7; dG'0 -3.7 +/- 0.7 kcal/mol (eQuilibrator)
4. Proteins-with-N-Terminal-L-Glutamine <=> NH3 + Protein-N-terminal-5-oxo-prolines
  unnamed reaction, rxn41770; EC 2.3.2.5
5. H2O + Protein-N-terminal-5-oxo-prolines <=> 5-Oxoproline + N-Terminal amino acid
  unnamed reaction, rxn47211; EC 3.4.19.3
6. L-Glutamyl 5-phosphate => Phosphate + H+ + 5-Oxoproline
  unnamed reaction, rxn41871
7. Proteins-with-N-Terminal-L-Glutamate <=> H2O + Protein-N-terminal-5-oxo-prolines
  unnamed reaction, rxn44194

Classes: Protein Modification; Macromolecule Modification